Gng13 (MGI:MGI:1925616)
GO-CAM causal activity model. Organism: Mus musculus.

Annotated activities:
- Gng13 acts causally upstream of or within sensory perception of taste [direct assay: PMID 10570481]
- Gng13 acts causally upstream of or within phospholipase C-activating G protein-coupled receptor signaling pathway [direct assay: PMID 10570481]
Other statements:
- Gng13 (located in dendrite (part of ON-bipolar cell)) [direct assay: PMID 12454992]
- Gng13 (located in dendrite (part of cone retinal bipolar cell)) [direct assay: PMID 12454992]
- Gng13 (located in dendrite (part of rod bipolar cell)) [direct assay: PMID 12454992]
- Gng13 (located in membrane) [author statement supported by traceable reference: PMID 10679242]
- Gng13 (part of heterotrimeric G-protein complex) [physical interaction: PMID 10570481]